Ortholog: glycosyltransferase EpsJ
KEGG ortholog K19427
Symbol: epsJ
EC: 2.4.-.-

[Functional classification]
  KEGG Orthology (KO) > Not Included in Pathway or Brite > Unclassified: metabolism > Enzymes with EC numbers
  Enzymes > 2. Transferases > 2.4  Glycosyltransferases > 2.4.- > 2.4.-.-

[Genes in model organisms]
  Bacillus subtilis subsp. subtilis 168: epsJ

[Cross-references]
  COG: COG0463
  CAZy: GT2
